N-methylprotoporphyrin IX
Mus musculus, Comparative Toxicogenomics Database, MeSH C028842

N-methylprotoporphyrin IX results in increased expression of mRNA:
- Alas1, Cyp2a5, Hmox1 (PMID 22859313)

N-methylprotoporphyrin IX results in decreased activity of protein:
- Fech (PMID 27438535)

Interactions in context:
- NFE2L2 gene mutant form inhibits the reaction [N-methylprotoporphyrin IX results in increased expression of CYP2A5 mRNA] (PMID 22859313)
- NFE2L2 gene mutant form inhibits the reaction [N-methylprotoporphyrin IX results in increased expression of HMOX1 mRNA] (PMID 22859313)
